A drug

## Properties
- Formula: C16H21NS2
- Exact mass: 291.1115
- Mol weight: 291.48

## Efficacy
- Analgesic, Anesthetic (veterinary), Opioid receptor agonist

## Interactions
- DDI search

## Class
- Analgesic
- DG01984  Opioid analgesics

Name of this drug: Diethylthiambutene (INN)
KEGG drug D12664

## Classification
- Drug groups > Analgesic > DG01984  Opioid analgesics
- Narcotics and psychotropics in Japan [br08308.html] > Narcotics by Control Act Article 2 Table 1 (76 substances)

## Comment
- Thiambutene derivative

## Cross-references
- CAS: 86-14-6
- PubChem: 497621077
